Reaction: Phosphatidylethanolamine(18:0/16:0) + CoA = hexadecanoyl-CoA + 1-octadecanoyl-sn-glycero-3-phosphoethanolamine
Not balanced or not checked.
Compounds:
- Phosphatidylethanolamine(18:0/16:0) (MNXM1093867; biggM:pe180160)
- CoA (MNXM727276; chebi:57287), C21H32N7O16P3S, charge -4, SMILES CC(C)(COP(=O)([O-])OP(=O)([O-])OC[C@H]1O[C@@H](N2C=NC3=C2N=CN=C3N)[C@H](O)[C@@H]1OP(=O)([O-])[O-])[C@@H](O)C(=O)NCCC(=O)NCCS
- hexadecanoyl-CoA (MNXM1106160; chebi:57379), C37H62N7O17P3S, charge -4, SMILES CCCCCCCCCCCCCCCC(=O)SCCNC(=O)CCNC(=O)[C@H](O)C(C)(C)COP(=O)([O-])OP(=O)([O-])OC[C@H]1O[C@@H](N2C=NC3=C2N=CN=C3N)[C@H](O)[C@@H]1OP(=O)([O-])[O-]
- 1-octadecanoyl-sn-glycero-3-phosphoethanolamine (MNXM722840; chebi:75036), C23H48NO7P, charge 0, SMILES CCCCCCCCCCCCCCCCCC(=O)OC[C@@H](O)COP(=O)([O-])OCC[NH3+]

The same reaction in each source database:
- BiGG: Coenzyme A + Phosphatidylethanolamine(18:0/16:0) = Palmitoyl-CoA (n-C16:0CoA) + 1-Acyl-sn-glycero-3-phosphoethanolamine (n-C18:0)

Names: 2-lysophosphatidylethanolamine O-acyl transferase (18:0/16:0)

Source identifiers: BiGG LPEAT_STC_PALM_sn2_c
MetaNetX MNXR159434
